Organism: Rattus norvegicus

Ligands in cell-cell communication lists:
Ccn2 (CCN family member 2): listed by ConnectomeDB2025; inferred from the human pair; PMID 15601748
Ngf (Beta-nerve growth factor): listed by ConnectomeDB2025; inferred from the human pair; PMID 10490030, 14985763, 2157470, 7679912
Ntf3 (Neurotrophin-3): listed by ConnectomeDB2025; PMID 17439940

Receptor: Ntrk1
Protein name: High affinity nerve growth factor receptor